Regulon: Cobalamin regulon
Species: Thermotoga naphthophila RKU-10
Database: RegPrecise 3
Biological process: Cobalamin biosynthesis
Effector: Adenosylcobalamin
Regulator family: RF00174
Regulog: Cobalamin - Thermotogales
Regulator type: RNA regulatory element
Size: 3 genes in 1 operons
Method: comparative genomics reconstruction; positions are relative to the first gene's start codon

Regulated operons:
Operon btuF-btuC-btuD
  Element: GAAGCCTCCCTCACC... at -238 (score 93)
  btuF (Tnap_0710): Vitamin B12 ABC transporter, B12-binding component BtuF
  btuC (Tnap_0709): Vitamin B12 ABC transporter, permease component BtuC
  btuD (Tnap_0708): Vitamin B12 ABC transporter, ATPase component BtuD
